Tricarboxylic acid cycle in Prochlorococcus marinus (strain MIT 9312)

Class: Carbohydrate metabolism

Sub-pathway: oxaloacetate from (S)-malate (quinone route)
Step 1 of 1: Probable malate:quinone oxidoreductase, gene mqo (PMT9312_0415), UniProt Q31CB9, EC 1.1.5.4
  (S)-malate + a quinone = a quinol + oxaloacetate [RHEA:46012]
  Cofactors: FAD
  Evidence for the pathway: by sequence model
